EC 1.6.5.12: demethylphylloquinone reductase

Class: Oxidoreductases (EC 1.-.-.-) > Acting on NADH or NADPH (EC 1.6.-.-) > With a quinone or similar compound as acceptor (EC 1.6.5.-)
Reaction catalysed:
- demethylphylloquinone + NADPH + H(+) = demethylphylloquinol + NADP(+)
Rhea reactions: demethylphylloquinone + NADPH + H(+) = demethylphylloquinol + NADP(+) (RHEA:47744)
Comments:
- The enzyme, found in plants and cyanobacteria, is involved in the biosynthesis of phylloquinone (vitamin K1), an electron carrier associated with photosystem I.
Cofactors recorded on its proteins: FAD (2)
Pathways recorded on its proteins:
- Cofactor biosynthesis; phylloquinone biosynthesis (1)

Swiss-Prot proteins (2 in 2 organisms):
- Arabidopsis thaliana (Mouse-ear cress): NDC1 (Q8GXR9)
- Synechocystis sp. (strain ATCC 27184 / PCC 6803 / Kazusa): ndbB (P73735)
